Organism: Mus musculus
Source: miRTarBase
Content: experimentally tested microRNA to target interactions; genes are those of the organism named

Weak evidence from HITS-CLIP聽, PMID 24038734 (1):
- Plcg2 (phospholipase C, gamma 2)

microRNA: hsa-miR-342-5p
